MNXR177581: [acyl-carrier protein]:acetate ligase

Reaction: diphosphate + AMP + Malonate-Decarboxylases-Acetyl-Form = acetate + ATP + Malonate-Decarboxylases-Thiol-Form
Not balanced or not checked.
EC numbers: 6.2.1.35 (acetate--[acyl-carrier protein] ligase)

The same reaction in each source database:
- ModelSEED rxn25831 ([acyl-carrier protein]:acetate ligase; ACP-SH:acetate ligase; HS-acyl-carrier protein:acetate ligase; MadH; RXN-9776.c; acetate:[acyl-carrier-protein] ligase (AMP-forming)): ATP + Acetate + Malonate-Decarboxylases-Thiol-Form = PPi + AMP + Malonate-Decarboxylases-Acetyl-Form
